gamma-glutamylanilide synthase
EC 6.3.1.18
Class: Ligases > Forming carbon-nitrogen bonds > Acid-D-ammonia (or amine) ligases (amide synthases)
Systematic name: L-glutamate:aniline ligase (ADP-forming)
Also called: atdA1 (gene name); tdnQ (gene name); dcaQ (gene name)

Reaction:
ATP + L-glutamate + aniline = ADP + phosphate + N5-phenyl-L-glutamine

Reactions in KEGG:
ATP + L-Glutamate + Aniline <=> ADP + Orthophosphate + N5-Phenyl-L-glutamine (R10772)

Substrates:
ATP; L-glutamate; aniline

Products:
ADP; phosphate; N5-phenyl-L-glutamine

Comment:
Requires Mg2+. The enzyme, characterized from the bacterium Acinetobacter sp. YAA, catalyses the first step in the degradation of aniline. It can also accept chlorinated and methylated forms of aniline, preferrably in the o- and p-positions.

Orthologs:
gamma-glutamylanilide synthase (atdA1, K20419)

History:
EC 6.3.1.18 created 2014

References:
Takeo M et al. Function of a glutamine synthetase-like protein in bacterial aniline oxidation via gamma-glutamylanilide. J Bacteriol 195:4406-14 (2013) PMID:23893114
